Ortholog: corticosteroid 11-beta-dehydrogenase isozyme 2
KEGG ortholog K00071
Symbol: HSD11B2
EC: 1.1.1.-

[Reactions catalysed]
Cortisol + NAD+ <=> Cortisone + NADH + H+ (R02834)
Corticosterone + NAD+ <=> 11-Dehydrocorticosterone + NADH + H+ (R03847)

[Pathways]
Steroid hormone biosynthesis (map00140)
Metabolic pathways (map01100)
Aldosterone-regulated sodium reabsorption (map04960)

[Modules]
C21-Steroid hormone biosynthesis, progesterone => cortisol/cortisone (M00109)

[Diseases]
Apparent mineralocorticoid excess syndrome (H00259)
High blood pressure (H01633)

[Genes in model organisms]
Homo sapiens (human): HSD11B2
Mus musculus (house mouse): Hsd11b2
Rattus norvegicus (rat): Hsd11b2
Danio rerio (zebrafish): hsd11b2

[References]
Gong R et al. Variable expression of 11beta Hydroxysteroid dehydrogenase (11beta-HSD) isoforms in vascular endothelial cells. Steroids 73:1187-96 (2008) doi:10.1016/j.steroids.2008.05.009
